Receptor: SLC16A3
Organism: Homo sapiens
Protein name: Monocarboxylate transporter 4

Ligands in cell-cell communication lists:
- 3-Hydroxybutyric acid: listed by MEBOCOST; metabolite transporter; PMID 32144120, 23506875
- Acetoacetic acid: listed by MEBOCOST; metabolite transporter; PMID 32144120, 23506875